Monounsaturated fatty acid beta-oxidation (enoyl-CoA isomerase step) (mitochondria) (Dmel)
GO-CAM causal activity model. Organism: Drosophila melanogaster.
CG4592 is a paralog of CG4598 and CG4594. As the substrate binding sites and a site important for catalysis are not conserved, CG4592 is not included in the model.
Gene products: CG4594, CG4598, Echs1, Mtpalpha, Mtpbeta

Activities:
1. acetyl-CoA C-acyltransferase activity, enabled by Mtpbeta [sequence similarity: GO_REF:0000024]
   occurs in: mitochondrion [PMID 19317464]
   output: cis-3-enoyl-CoA(4-) (located in mitochondrion) [GO_REF:0000024]
   part of: fatty acid beta-oxidation [PMID 22342726]
2. delta(3)-delta(2)-enoyl-CoA isomerase activity, enabled by CG4594 [sequence similarity: GO_REF:0000024]
   cis-3-enoyl-CoA(4-) (located in mitochondrion) => 4-saturated trans-2-enoyl-CoA(4-) (located in mitochondrion) [GO_REF:0000024]
   occurs in: mitochondrion [GO_REF:0000024]
   part of: fatty acid beta-oxidation [GO_REF:0000024]
3. delta(3)-delta(2)-enoyl-CoA isomerase activity, enabled by CG4598 [sequence similarity: GO_REF:0000024]
   cis-3-enoyl-CoA(4-) (located in mitochondrion) => 4-saturated trans-2-enoyl-CoA(4-) (located in mitochondrion) [GO_REF:0000024]
   occurs in: mitochondrion [PMID 19317464]
   part of: fatty acid beta-oxidation [GO_REF:0000024]
4. enoyl-CoA hydratase activity, enabled by Echs1 [sequence similarity: GO_REF:0000024]
   input: 4-saturated trans-2-enoyl-CoA(4-) (located in mitochondrion) [GO_REF:0000024]
   occurs in: mitochondrion [PMID 40056416]
   part of: fatty acid beta-oxidation [GO_REF:0000024]
5. enoyl-CoA hydratase activity, enabled by Mtpalpha [sequence similarity: GO_REF:0000024]
   input: 4-saturated trans-2-enoyl-CoA(4-) (located in mitochondrion) [GO_REF:0000024]
   occurs in: mitochondrion [PMID 16212416]
   part of: fatty acid beta-oxidation [PMID 22342726]